cxxc1b (ZFIN:ZDB-GENE-030728-4)
Organism: Danio rerio
Type: Gene Ontology causal activity model

Annotated activities:
- cxxc1b acts causally upstream of or within hemopoiesis [mutant phenotype: PMID 17023431]
- cxxc1b acts causally upstream of or within blood vessel development [mutant phenotype: PMID 17023431]
- cxxc1b acts causally upstream of or within epigenetic regulation of gene expression [mutant phenotype: PMID 17023431]